TAP42 (SGD:S000004630)
Organism: Saccharomyces cerevisiae S288C
Type: Gene Ontology causal activity model

Annotated activities:
- TAP42 has no recorded molecular function [no data found: GO_REF:0000015]
- TAP42 acts in positive regulation of transcription by RNA polymerase I [genetic interaction: PMID 19684113]
Other statements:
- TAP42 (located in cytosol) [direct assay: PMID 16874307]